Curated chemical-gene interactions, Comparative Toxicogenomics Database
Organism: Homo sapiens

The compound results in increased activity of protein:
- NPY2R (PMID 32956829)

Effects on cell and tissue processes:
- BIIE 0246 inhibits the reaction [the compound inhibits the reaction [Methamphetamine results in increased positive regulation of apoptotic DNA fragmentation]], in Cerebrum, Microvessels, Endothelial Cells, Cell Line (PMID 32956829)
- the compound inhibits the reaction [Methamphetamine results in increased positive regulation of apoptotic DNA fragmentation], in Cerebrum, Microvessels, Endothelial Cells, Cell Line (PMID 32956829)
- the compound inhibits the reaction [Hydrogen Peroxide results in increased positive regulation of reactive oxygen species biosynthetic process], in Cerebrum, Microvessels, Endothelial Cells, Cell Line (PMID 32956829)
- the compound inhibits the reaction [Methamphetamine results in increased positive regulation of reactive oxygen species biosynthetic process], in Cerebrum, Microvessels, Endothelial Cells, Cell Line (PMID 32956829)

Compound: neuropeptide Y (13-36) (MeSH C062924)
